RPL8 (Homo sapiens): relations recorded in PhosphoSitePlus

RPL8 has its phosphorylation controlled by AURKB [PMID 22267324, 25159151].